Reactions of EC class 1.5.5 outside named pathways (BKMS-react)

- electron-transferring-flavoprotein dehydrogenase (EC 1.5.5.1): reduced electron-transfer flavoprotein + ubiquinone-6 = oxidized electron-transfer flavoprotein + ubiquinol-6 + H+
   note: natural substrates, generic, protein
   ids: MetaCyc 1.5.5.1-RXN-YEAST
- electron-transferring-flavoprotein dehydrogenase (EC 1.5.5.1): ubiquinone + reduced electron-transfer flavoprotein = ubiquinol + oxidized electron-transfer flavoprotein + H+
   note: natural substrates, generic, protein
   ids: MetaCyc RXN66-550
- proline dehydrogenase (EC 1.5.5.2): L-proline + oxidized phenazine methosulfate = (S)-1-pyrroline-5-carboxylate + reduced phenazine methosulfate
   note: natural substrates, generic
   ids: BRENDA BS440304